Ribonuclease D (rnd, b1804, UniProt P09155)

Organism: Escherichia coli K-12 MG1655
EC: 3.1.13.5
General function: tRNA processing
Specific function: Exonuclease involved in the 3' processing of various precursor tRNAs. Initiates hydrolysis at the 3'-terminus of an RNA molecule and releases 5'-mononucleotides.

Gene Ontology:
Function: 3'-5' exonuclease activity; cytoplasm; nucleic acid binding; nucleotide binding; ribonuclease activity; ribonuclease D activity; RNA phosphodiester bond hydrolysis; tRNA 3'-end processing; tRNA processing